MNXR172533: hydrogenobyrinic acid a,c-diamide synthase (glutamine-hydrolyzing)

Reaction: Hydrogenobyrinate c-monoamide + L-glutamine + ATP + H2O = ADP + hydrogenobyrinate a,c-diamide + L-glutamate + phosphate
Not balanced or not checked.
Compounds:
- Hydrogenobyrinate c-monoamide (MNXM1099984; sabiorkM:30562)
- L-glutamine (MNXM37; chebi:58359), C5H10N2O3, charge 0, SMILES NC(=O)CC[C@H]([NH3+])C(=O)[O-]
- ATP (MNXM3; chebi:30616), C10H12N5O13P3, charge -4, SMILES NC1=NC=NC2=C1N=CN2[C@@H]1O[C@H](COP(=O)([O-])OP(=O)([O-])OP(=O)([O-])[O-])[C@@H](O)[C@H]1O
- H2O (WATER; mnx:WATER), H2O, charge 0, SMILES [H]O[H]
- ADP (MNXM40333; chebi:456216), C10H12N5O10P2, charge -3, SMILES NC1=NC=NC2=C1N=CN2[C@@H]1O[C@H](COP(=O)([O-])OP(=O)([O-])[O-])[C@@H](O)[C@H]1O
- hydrogenobyrinate a,c-diamide (MNXM726057; chebi:77874), C45H60N6O12, charge -2, SMILES C/C1=C2/[NH+]=C(/C=C3\[NH+]=C(/C(C)=C4\N[C@@](C)([C@@H]5[NH+]=C1[C@](C)(CCC(=O)[O-])[C@H]5CC(=O)[O-])[C@@](C)(CC(N)=O)[C@@H]4CCC(=O)[O-])[C@@](C)(CC(N)=O)[C@@H]3CCC(=O)[O-])C(C)(C)[C@@H]2CCC(=O)[O-]
- L-glutamate (MNXM741173; chebi:29985), C5H8NO4, charge -1, SMILES [NH3+][C@@H](CCC(=O)[O-])C(=O)[O-]
- phosphate (MNXM9; chebi:43474), HO4P, charge -2, SMILES [H]OP(=O)([O-])[O-]
EC numbers: 6.3.5.9 (hydrogenobyrinic acid a,c-diamide synthase (glutamine-hydrolyzing))

The same reaction in each source database:
- SABIO-RK 14699: ATP + H2O + L-Glutamine + Hydrogenobyrinate c-monoamide = ADP + Phosphate + L-Glutamate + Hydrogenobyrinate a,c diamide
